MNXR110932: alpha,alpha'-trehalose-6-mycolate:alpha,alpha'-trehalose-6-mycolate 6'-mycolyltransferase

Reaction: alpha,alpha-trehalose + alpha,alpha'-trehalose 6,6'-bismycolate = 2 alpha,alpha'-trehalose 6-mycolate
Mass and charge balanced.
Compounds:
- alpha,alpha-trehalose (MNXM1364185; chebi:16551), C12H22O11, charge 0, SMILES OC[C@H]1O[C@H](O[C@H]2O[C@H](CO)[C@@H](O)[C@H](O)[C@H]2O)[C@H](O)[C@@H](O)[C@@H]1O
- alpha,alpha'-trehalose 6,6'-bismycolate (MNXM737336; chebi:18195), C76H142O15, charge 0, SMILES CCCCCC/C=C/CCCCCCCC(O)C(CCCCCCCCCCCCCC)C(=O)OC[C@H]1O[C@H](O[C@H]2O[C@H](COC(=O)C(CCCCCCCCCCCCCC)C(O)CCCCCCC/C=C/CCCCCC)[C@@H](O)[C@H](O)[C@H]2O)[C@H](O)[C@@H](O)[C@@H]1O
- alpha,alpha'-trehalose 6-mycolate (MNXM734663; chebi:18234), C44H82O13, charge 0, SMILES CCCCCC/C=C/CCCCCCCC(O)C(CCCCCCCCCCCCCC)C(=O)OC[C@H]1O[C@H](O[C@H]2O[C@H](CO)[C@@H](O)[C@H](O)[C@H]2O)[C@H](O)[C@@H](O)[C@@H]1O
EC numbers: 2.3.1.122 (trehalose O-mycolyltransferase)

The same reaction in each source database:
- KEGG R07248 (alpha,alpha'-trehalose-6-mycolate:alpha,alpha'-trehalose-6-mycolate 6'-mycolyltransferase): 2 alpha,alpha'-Trehalose 6-mycolate <=> alpha,alpha-Trehalose + alpha,alpha'-Trehalose 6,6'-bismycolate
- Rhea 23472: 2 alpha,alpha'-trehalose 6-mycolate = alpha,alpha'-trehalose 6,6'-bismycolate + alpha,alpha-trehalose
- ModelSEED rxn05015 (alpha,alpha'-trehalose-6-mycolate:alpha,alpha'-trehalose-6-mycolate 6'-mycolyltransferase; 6'-mycolyltransferase; R07248; alpha,alpha'-trehalose 6-monomycolate:alpha,alpha'-trehalose mycolyltransferase; alpha,alpha'-trehalose-6-mycolate:alpha,alpha'-trehalose-6-mycolate; alpha,alpha-trehalose-6-mycolate:alpha,alpha-trehalose-6-mycolate 6'-mycolyltransferase; trehalose O-mycolyltransferase): 2 alpha,alpha'-Trehalose 6-mycolate = TRHL + alpha,alpha'-Trehalose 6,6'-bismycolate
